Organism: Homo sapiens

Complexes listed under this subunit:
- HT_DM_Cluster324: TMEM269, [this subunit], C1orf50 [Compleat; PMID 22036573]
- [this subunit] x2 [PDB; PDB:4yvf, PDB:5w4b, PDB:5w49, PDB:3nj4, PDB:4pgf, PDB:1a7a, PDB:4pfj]

Subunit: AHCY